EC 4.2.3.56: gamma-humulene synthase (BRENDA)
Reaction: (2E,6E)-farnesyl diphosphate = gamma-humulene + diphosphate
Class: Lyases > Carbon-oxygen lyases > Acting on phosphates
Synonyms: gamma-humulene synthase, gammaHS
KEGG pathways: Biosynthesis of secondary metabolites; Sesquiterpenoid and triterpenoid biosynthesis
MetaCyc pathways: oleoresin sesquiterpene volatiles biosynthesis

Protein:
- ag5 (O64405) (grand fir); Abies grandis [Little 2002, Steele 1998]

Substrates and products:
- besides gamma-humulene (30.9% yield), gamma-humulene synthase produces 18.9% siberene, 11.4% longifolene, 7.4% beta-bisabolene, 4.3% sativene, 4.1% alpha-longipinene, 3.0% beta-farnesene, 2.6% alpha-ylangene, 2.1% beta-gurjunene, 2.0% gamma-bisabolene, 1.7% beta-longipinene, 1.3% alpha-bisaolene, 1.3% alpha-himachalene, 1.1% gamma-himachalene, 1.0% cyclosativene, 0.6% beta-ylangene, and 0.2% beta-cubebene; Abies grandis [Little 2002]
- gamma-humulene synthase produces mainly gamma-humulene (28.6% yield) from (2E,6E)-farnesyl diphosphate, further products are sibirene (15.1% yield), longifolene (11.8% yield), beta-himachalene (7.2% yield), alpha-himachalene (4.8% yield), beta-bisabolene (3.9% yield), alpha-longipinene (3.4% yield), sativene (3.1% yield), alpha-ylangene (2.7% yield), beta-gurjunene (2.0% yield), gamma-bisabolene (1.9% yield), beta-longipinene (1.5% yield), (E)-beta-farnesene (1.3% yield), (E)-alpha-bisabolene (0.9% yield), delta-amorphene and alpha-amorphene (0.5% yield each), beta-ylangene (0.3% yield), 1,5,9-trimethylcyclododeca-1,5,9-triene and longicyclene (0.2% yield each), as well as beta-cubebene, alpha-copaene, alpha-cubebene, (Z,E)-germacrene B, and cyclosativene (0.1% yield each), along with 26 unknown sesquiterpene olefins (4.1% total yield); Abies grandis [Steele 1998]
- (2E,6E)-farnesyl diphosphate -> gamma-humulene + diphosphate (product: gamma-humulene is the main product (30.9% yield) of the wild type enzyme); Abies grandis [Little 2002]
- (2E,6E)-farnesyl diphosphate -> gamma-humulene + diphosphate (product: main product with 28.6% yield); Abies grandis [Steele 1998]

Metals and ions:
- does not utilize K+ in the cyclization reaction; Abies grandis [Steele 1998]
- Mg2+ (gamma-humulene synthase can utilize Mg2+ or Mn2+ with comparable velocities in the cyclization reaction); Abies grandis [Steele 1998]
- Mn2+ (gamma-humulene synthase can utilize Mg2+ or Mn2+ with comparable velocities in the cyclization reaction); Abies grandis [Steele 1998]

Source tissue:
- seed; Abies grandis [Steele 1998]

Variants:
- D343A (the mutation results in severely impaired activity for olefin production (estimated kcat reduction by more than 3000fold), the mutant produces 27.9% sativene from (2E,6E)-farnesyl diphosphate as the main product and only 12.9% gamma-humulene (the main product of the wild type enzyme)); Abies grandis [Little 2002]
- D343E (the mutant produces 34.4% sativene from (2E,6E)-farnesyl diphosphate as the main product and no gamma-humulene (the main product of the wild type enzyme), the mutant is capable of producing sesquiterpenols (61% nerolidol and 14% bisabolol, very similar to wild type distribution) at a rate comparable to that of olefin formation by the wild type enzyme); Abies grandis [Little 2002]
- D488A (the mutant produces 40% sativene from (2E,6E)-farnesyl diphosphate as the main product and no gamma-humulene (the main product of the wild type enzyme)); Abies grandis [Little 2002]
- D488E (the mutant produces 19.6% sativene from (2E,6E)-farnesyl diphosphate as the main product and only 6.0% gamma-humulene (the main product of the wild type enzyme), olefin synthase activity is reduced to 3% of wild type enzyme); Abies grandis [Little 2002]
- D488N (the mutant produces 21.7% sativene from (2E,6E)-farnesyl diphosphate as the main product and only 18.7% gamma-humulene (the main product of the wild type enzyme)); Abies grandis [Little 2002]
- D570N (the mutant produces 13.1% sativene from (2E,6E)-farnesyl diphosphate as the main product and 29.3% gamma-humulene (the main product of the wild type enzyme)); Abies grandis [Little 2002]
- Y566F (the mutant produces 42.6% gamma-humulene (the main product of the wild type enzyme)); Abies grandis [Little 2002]

Molecular weight:
- 67940 Da (calculated from amino acid sequence); Abies grandis [Steele 1998]

Cloning:
- expressed in Escherichia coli BL21(DE3) cells; Abies grandis [Little 2002]

Purification:
- hydroxyapatite column chromatography followed by gradient elution from an anion-exchange matrix; Abies grandis [Little 2002]

Names used:
- gamma-humulene synthase; Abies grandis [Little 2002, Steele 1998]
- gammaHS; Abies grandis [Little 2002]

References:
[Little 2002] Little, D.B.; Croteau, R.B. Alteration of product formation by directed mutagenesis and truncation of the multiple-product sesquiterpene synthases delta-selinene synthase and gamma-humulene synthase (2002), Arch. Biochem. Biophys., 402, 120-135.
[Steele 1998] Steele, C.L.; Crock, J.; Bohlmann, J.; Croteau, R. Sesquiterpene synthases from grand fir (Abies grandis). Comparison of constitutive and wound-induced activities, and cDNA isolation, characterization, and bacterial expression of delta-selinene synthase and gamma-humulene synthase (1998), J. Biol. Chem., 273, 2078-2089.